# The NEAT-domain containing methaemoglobin heme sequestration (N-MHS) Family (TC 8.A.43)

Transporter Classification Database family. Class 8: Accessory Factors Involved in Transport; subclass 8.A: Auxiliary transport proteins. Superfamily: NEAT/Basigin Chaparone (NBC) Superfamily. 40 transport systems.

8.A.43.1.1  The heme sequestration protein, Shr (Ouattara et al., 2010) (feeds iron into the Shp/SiaABC (HtsABC) ABC uptake system (3.A.1.14.10)). The two NEAT domains are not equivalent (Ouattara et al. 2013).
Example: Shr of Streptococcus pyogenes (B0LFQ8) [Bacteria]
Protein: shr (B0LFQ8) - Streptococcal hemoprotein receptor - Streptococcus pyogenes serotype M1 - 1 TMS
Structures: 6DKQ
PMIDs: 18215300
Pfam: PF07550, PF00560, PF05031

8.A.43.1.2  Chlostridial Shr protein homologue
Example: Shr homologue of Clostridium botulinum [Firmicutes]
Protein: F4A3W6 - Leucine Rich Repeat domain protein - Clostridium botulinum BKT015925 - 2 TMS

8.A.43.1.3  InlD protein of 567 aas and 2 TMSs
Example: InlD of Listeria monocytogenese [Firmicutes]
Protein: O33932 - InlD protein - Listeria monocytogenes - 2 TMS

8.A.43.1.4  Toll9 of 576 aas and 2 TMSs
Example: Toll9 of Anopheles gambiae [Animals]
Protein: Q8WRE3 - Toll9 - Anopheles gambiae (African malaria mosquito) - 2 TMS

8.A.43.1.5  Uncharacterized protein of 1349 aas and 2 TMSs.
Example: UP of Listeria innocua [Firmictues]
Protein: Q92EV6 - Lin0352 protein - Listeria innocua serovar 6a (strain CLIP 11262) - 2 TMS

8.A.43.1.6  Uncharacterized protein of 425 aas and 2 TMSs
Example: UP of Drosophila melanogaster [Animals]
Protein: CG6959 (Q9VGH2) - CG6959, isoform A - Drosophila melanogaster (Fruit fly) - 2 TMS

8.A.43.1.7  Uncharacterized protein of 1016 aas and 2 or 3 TMSs
Example: UP of Branchiostoma floridae [Animals]
Protein: C3XYZ1 - Putative uncharacterized protein - Branchiostoma floridae (Florida lancelet) - 2 TMS

8.A.43.1.8  Leucine-rich repeat-containing protein 55. BK channel auxiliary gamma subunit LRRC55. Auxiliary protein of the large-conductance, voltage and calcium-activated potassium channel (BK alpha; TC# 1.A.1.3.2). Modulates gating properties by producing a marked shift in the BK channel's voltage dependence of activation in the hyperpolarizing direction in the absence of calcium (Yan and Aldrich 2012). Only the transmembrane helix modulates channel activity (Li et al. 2016).
Example: LRRC44 of Homo sapiens [Animals]
Protein: LRRC55 (Q6ZSA7) - Leucine-rich repeat-containing protein 55 - Homo sapiens (Human) - 1 TMS - Cell membrane / Single-pass membrane protein

8.A.43.1.9  Toll-like receptor 4, Tlr4, of 839 aas and 0 TMSs. Mediates innate immune and inflamatory responses (Medzhitov et al. 1997). It forms a heterodimer with TLR6, which is rapidly internalized to trigger inflammatory responses (Estruch et al. 2013). Tmbim1 (TC# 1.A.14.3.10) promotes the lysosomal degradation of Tlr4 by cooperating with the ESCRT endosomal sorting complex to facilitate MVB formation, and the ubiquitination of Tmbim1 by the E3 ubiquitin ligase Nedd4l (Zhao et al. 2017).
Example: Tlr4 of Homo sapiens
Protein: TLR4 (O00206) - Toll-like receptor 4 - Homo sapiens (Human) - Cell membrane / Single-pass type I membrane protein
Structures: 2Z62, 2Z63, 2Z65, 2Z66, 3FXI, 3UL7, 3UL8, 3UL9, 3ULA, 4G8A, 5NAM, 5NAO

8.A.43.1.10  Amphoterin-induced protein 1, AMIGO-1, of 493 aas and 1 TMS. May be involved in fasciculation as well as myelination of developing neural axons, and may also have a role in regeneration as well as neural plasticity in the adult nervous system. It is assembled with KCNB1 to modulate the gating characteristics of the delayed rectifier voltage-dependent potassium channel KCNB1. In mammalian brain neurons, AMIGO-1 is associated with Kv2 alpha subunits, and Kv2 alpha subunits are obligatory in determining the correct pattern of AMIGO-1 expression, plasma membrane trafficking and clustering (Bishop et al. 2018).
Example: AMIGO-1 of Homo sapiens
Protein: AMIGO1 (Q86WK6) - Amphoterin-induced protein 1 - Homo sapiens (Human) - 1 TMS - Cell membrane / Single-pass type I membrane protein

8.A.43.1.11  Leucine-rich repeat transmembrane neuronal protein 1, LRRTM1 of 522 aas and 2 TMSs, N- and C-terminal. It exhibits strong synaptogenic activity, and is restricted to excitatory presynaptic differentiation, acting at both pre- and postsynaptic levels. It helps stabilize synaptic AMPA receptors at mature spines during basal synaptic transmission and LTP (Bhouri et al. 2018).
Example: LRRTM1 of Homo sapiens
Protein: LRRTM1 (Q86UE6) - Leucine-rich repeat transmembrane neuronal protein 1 - Homo sapiens (Human) - Cell membrane / Single-pass type I membrane protein

8.A.43.1.12  Internalin-A, InlA, of 800 aas and 2 TMSs, N- and C-terminal. L. monocytogenes virulence factors include two surface invasins, InlA and InlB, known to promote bacterial uptake by host cells, and the secreted pore-forming toxin listeriolysin O (LLO), which disrupts the phagosome to allow bacterial proliferation in the cytosol. No role for InlB was detected in any tested cells unless the InlB expression level was substantially enhanced, which was achieved by introducing a mutation (prfA*) in the gene encoding the transcription factor PrfA (Phelps et al. 2018). InlA and LLO were the most critical invasion factors. InlA facilitates both bacterial attachment and internalization in cells that express its receptor, E-cadherin. LLO promotes L. monocytogenes internalization into hepatocytes, but not into cytotrophoblasts and endothelial cells. LLO and InlA cooperate to increase the efficiency of host cell invasion by L. monocytogenes (Phelps et al. 2018).
Example: InlA of Listeria monocytogenes
Protein: inlA (P0DJM0) - Internalin A - Listeria monocytogenes serovar 1/2a (strain ATCC BAA-679 / EGD-e) - 2 TMS - Secreted / Peptidoglycan-anchor
Structures: 1O6S, 1O6T, 1O6V, 2OMU, 2OMV, 2OMW, 2OMY, 2OMZ

8.A.43.1.13  Leucine-rich repeat-containing protein 15, LRRC15 of 581 aas and 2 or 3 TMSs, one at the N-terminus and one or two at the C-terminus. LRRC15 is an essential regulator for osteogenesis of mesenchymal stem cells by modulating p65 cytoplasmic/nuclear translocation (Wang et al. 2018).
Example: LRRC15 of Homo sapiens
Protein: LRRC15 (Q8TF66) - Leucine-rich repeat-containing protein 15 - Homo sapiens (Human) - 1 TMS - Membrane / Single-pass type I membrane protein

8.A.43.1.14  Leucine-rich repeat-containing protein 26, LRRC26, of 334 aas. Auxiliary protein of the large-conductance, voltage and calcium-activated potassium channel (BK alpha). LRRC26 is required for the conversion of BK alpha channels from a high-voltage to a low-voltage activated channel type in non-excitable cells. These are characterized by negative membrane voltages and constant low levels of calcium (Yan and Aldrich 2010; Yan and Aldrich 2012)High-resolution structures illuminate key principles underlying voltage and LRRC26 regulation of Slo1 channels (Kallure et al. 2023).
Example: LRRC26 of Homo sapiens
Protein: LRRC26 (Q2I0M4) - Leucine-rich repeat-containing protein 26 - Homo sapiens (Human) - Cell membrane / Single-pass type I membrane protein

8.A.43.1.15  Leucine-rich repeat and immunoglobulin-like domain-containing nogo receptor-interacting protein 1, LINGO1, of 620 aas with two TMSs, one N-terminal and one C-terminal. LINGO1 is a regulator of BK channels, which causes a "functional knockdown" of these currents and may contribute to the tremor associated with increased LINGO1 levels (Dudem et al. 2020).
Example: LINGO1 of Homo sapiens
Protein: LINGO1 (Q96FE5) - Leucine-rich repeat and immunoglobulin-like domain-containing nogo receptor-interacting protein 1 - Homo sapiens (Human) - 2 TMS - Cell membrane / Single-pass type I membrane protein
Structures: 2ID5, 4OQT

8.A.43.1.16  Toll-like receptor 2, TLR2 or TIL4,Lancioni et al. 2011 of 784 aas and 2 TMSs, N- and C-termnal. It cooperates with TLR1 or TLR6 to mediate the innate immune response to bacterial lipoproteins or lipopeptides (Jin et al. 2007; Lancioni et al. 2011). It forms activation clusters composed of several receptors depending on the ligand. These clusters trigger signaling from the cell surface, and subsequently are targeted to the Golgi in a lipid-raft dependent pathway. It also forms the cluster TLR2:TLR6:CD14:CD36 in response to diacylated lipopeptides and TLR2:TLR1:CD14 in response to triacylated lipopeptides (Triantafilou et al. 2006). It is required for normal uptake of M. tuberculosis, a process that is inhibited by M. tuberculosis LppM. Receptor heterodimerization and co-receptor engagement in TLR2 activation is induced by MIC1 and MIC4 from Toxoplasma gondii (Costa Mendonça-Natividade et al. 2019). Association of TMED2 and TMED7 with TLRs facilitates anterograde transport from the ER to the Golgi (Holm et al. 2023).
Example: TLR2 of Homo sapiens
Protein: TLR2 (O60603) - Toll-like receptor 2 - Homo sapiens (Human) - Membrane / Single-pass type I membrane protein
Structures: 1FYW, 1FYX, 1O77, 2Z7X, 2Z80, 6NIG

8.A.43.1.17  CD14 of 375 aas and 2 TMSs, N- and C-terminal. In concert with LBP, it binds to monomeric lipopolysaccharide and delivers it to the LY96/TLR4 complex, thereby mediating the innate immune response to bacterial lipopolysaccharide (LPS) (Kelley et al. 2013). It acts via MyD88, TIRAP and TRAF6, leading to NF-kappa-B activation, cytokine secretion and the inflammatory response (Haziot et al. 1996). It also acts as a coreceptor for the TLR2:TLR6 heterodimer in response to diacylated lipopeptides, and for the TLR2:TLR1 heterodimer in response to triacylated lipopeptides; these clusters trigger signaling from the cell surface and subsequently are targeted to the Golgi in a lipid-raft dependent pathway (Triantafilou et al. 2006). It binds electronegative LDL (LDL-) and mediates the cytokine release induced by LDL- (Estruch et al. 2013).
Example: CD14 of Homo sapiens
Protein: CD14 (P08571) - Monocyte differentiation antigen CD14 - Homo sapiens (Human) - Cell membrane / Lipid-anchor
Structures: 4GLP

8.A.43.1.18  Monocyte differentiation antigen CD14 of 483 aas and 2 TMSs, N- and C-terminal.
Example: CD14 of Sparus aurata (gilthead seabream)
Protein: XP_030251661.1 - monocyte differentiation antigen CD14 - Sparus aurata

8.A.43.1.19  Monocyte differentiation antigen CD14 of 461 aas and 2 TMSs, N- and C-terminal.
Example: CD14 of Alligator mississippiensis (American alligator)
Protein: KYO39163.1 - monocyte differentiation antigen CD14 - Alligator mississippiensis - 2 TMS

8.A.43.1.20  Leucine-rich repeat transmembrane neuronal protein 4, LRRTM4, of 590 aas and two TMSs, one at the N-terminus, and one near the C-terminus. It may play a role in the development and maintenance of the vertebrate nervous system. It exhibits strong synaptogenic activity but is restricted to excitatory presynaptic differentiation. It is a member of the transsynaptic complex between rod photoreceptors and bipolar cells (Agosto and Wensel 2020).
Example: LRRTM4 of Homo sapiens
Protein: LRRTM4 (Q86VH4) - Leucine-rich repeat transmembrane neuronal protein 4 - Homo sapiens (Human) - 2 TMS - Cell membrane / Single-pass type I membrane protein

8.A.43.1.21  Leucine-rich repeats and immunoglobulin-like domains protein 1, LRIG1, of 1093 aas. It consists of a signal peptide, 15 tandem leucine-rich repeats with cysteine-rich N- and C-flanking domains, three immunoglobulin-like domains, a transmembrane domain, and a cytoplasmic tail (Guo et al. 2004). It acts as a feedback negative regulator of signaling by receptor tyrosine kinases, through a mechanism that involves enhancement of receptor ubiquitination and accelerated intracellular degradation (Gur et al. 2004). The functions of LRIG proteins in glioma have been reviewed (Mao et al. 2017).
Example: LRIG1 of Homo sapiens
Protein: LRIG1 (Q96JA1) - Leucine-rich repeats and immunoglobulin-like domains protein 1 - Homo sapiens (Human) - 1 TMS - Cell membrane / Single-pass type I membrane protein
Structures: 4U7L, 4U7M

8.A.43.1.22  Toll/interleukin-1 receptor domain-containing adapter protein, TIRAP or MAL, of 221 aas. It is an adapter involved in TLR2 and TLR4 signaling pathways in the innate immune response. It acts via IRAK2 and TRAF-6, leading to the activation of NF-kappa-B and resulting in cytokine secretion and the inflammatory response (Nagpal et al. 2009). Toll-like receptors (TLRs) play an essential role in the detection and elimination of invading microbes. They are type-1 transmembrane receptors, containing extracellular leucine rich repeats and an intracellular TIR domain. Upon stimulation, these receptors interact with specific TIR domain-containing adaptor proteins. Five such adaptors are present in mammals (McGettrick and O'Neill 2004).
Example: TIRAP of Homo sapiens
Protein: TIRAP (P58753) - Toll/interleukin-1 receptor domain-containing adapter protein - Homo sapiens (Human) - Cytoplasm
Structures: 2NDH, 2Y92, 3UB2, 3UB3, 3UB4, 4FZ5, 4LQD, 5T7Q, 5UZB

8.A.43.1.23  Kekkon-1, Kek-1 of 880 aas and 1 central TMS. It is a negative regulator of epidermal growth factor-activated receptor activity (Ghiglione et al. 2003).
Example: Kek-1 of Drosophila melanogaster (Fruit fly)
Protein: kek1 (Q9VK54) - Kekkon 1, isoform B - Drosophila melanogaster (Fruit fly) - 2 TMS

8.A.43.1.24  Leucine-rich repeat-containing protein 4B, LRRC4B, of 713 aas amd 2 TMSs. one at the N-terminus, and one near the C-terminus. It is a synaptic adhesion protein that regulates the formation of excitatory synapses. The trans-synaptic adhesion between LRRC4B and PTPRF regulates the formation of excitatory synapses in a bidirectional manner. It may be a biomarkers for the diagnosis of encephalitis (Xiong et al. 2021).
Example: LRRC4B of Homo sapiens
Protein: LRRC4B (Q9NT99) - Leucine-rich repeat-containing protein 4B - Homo sapiens (Human) - 2 TMS - Membrane / Single-pass membrane protein

8.A.43.1.25  Toll-like receptor 1, TLR1, of 786 aas and 2 TMSs. Toll-like receptors (TLRs) comprise a family of transmembrane receptors whose signaling controls cellular processes of cell proliferation, survival, apoptosis, angiogenesis, remodeling, and repair of tissues. Polymorphisms in TLR genes can change the balance between pro and anti-inflammatory cytokines, modulating the risk of infection, chronic inflammation, and cancer (Quirino et al. 2021). TLR1 participates in the innate immune response to microbial agents, specifically recognizing diacylated and triacylated lipopeptides. It cooperates with TLR2 (TC# 8.A.43.1.16) to mediate the innate immune response to bacterial lipoproteins or lipopeptides (Lancioni et al. 2011), and it forms the activation cluster TLR2:TLR1:CD14 (CD14, TC# 8.A.43.1.17) in response to triacylated lipopeptides. This cluster triggers signaling from the cell surface and subsequently is targeted to the Golgi in a lipid-raft dependent pathway (Triantafilou et al. 2006). Association of TMED2 and TMED7 with TLRs facilitates anterograde transport from the ER to the Golgi (Holm et al. 2023).
Example: TLR1 of Homo sapiens
Protein: TLR1 (Q15399) - Toll-like receptor 1 - Homo sapiens (Human) - Cell membrane / Single-pass type I membrane protein

8.A.43.1.26  P-granule-associated novel protein 1, PAN1, a leucine-rich LRR-TM protein of 594 aas and 2 TMSs, one at the N-terminus and one near the C-terminus. It regulates diverse developmental processes including larval molting and gonad maturation (Gao et al. 2012; Gissendanner and Kelley 2013). The LRR-TM protein PAN-1 interacts with MYRF to promote its nuclear translocation in synaptic remodeling (Xia et al. 2021).
Example: PAN1 of Caenorhabditis elegans
Protein: pan-1 (Q9U3A0) - P-granule-associated novel protein 1 - Caenorhabditis elegans - 1 TMS - Cytoplasm

8.A.43.1.27  Leucine-rich repeat transmembrane protein, FLRT3, of 649 aas and 2 TMSs near the N- and C-termini of the protein. The protein mediates cell-cell contacts that promote an increase both in neurite number and in neurite length. It also plays a role in the regulation of the density of glutamaergic synapses (Lu et al. 2015). Variants can give rise to high myopia, an eye disorder (Swierkowska et al. 2021).
Example: FLRT3 of Homo sapiens
Protein: FLRT3 (Q9NZU0) - Leucine-rich repeat transmembrane protein FLRT3 - Homo sapiens (Human) - 2 TMS - Cell membrane / Single-pass membrane protein

8.A.43.1.28  FLRT2 of 660 aas and probably 2 TMSs, one at the N-terminus and one at residue 550 near the C-terminus. FLRT2 prevents endothelial cell senescence and vascular aging by regulating the ITGB4/mTORC2/p53 signaling pathway (Hwang et al. 2024).
Example: FLRT2 of Homo sapiens
Protein: AAQ88654.1 - FLRT2 - Homo sapiens

8.A.43.1.29  
Protein: TLR3 (O15455) - Toll-like receptor 3 - Homo sapiens (Human) - 2 TMS - Endoplasmic reticulum membrane / Single-pass type I membrane protein

8.A.43.1.30  
Protein: XP_038568958.1 - toll-like receptor 3 - Micropterus salmoides - 2 TMS

8.A.43.1.31  
Protein: LRRC37B (Q96QE4) - Leucine-rich repeat-containing protein 37B - Homo sapiens (Human) - 2 TMS - Membrane / Single-pass type I membrane protein

8.A.43.1.32  
Protein: Lrrc10 (Q8K3W2) - Leucine-rich repeat-containing protein 10 - Mus musculus (Mouse) - Nucleus

8.A.43.1.35  The Toll-like receptor 3, TLR3, of 904 aas and 2 TMSs, one N-terminal and one at about residue 350. A cryoEM structure is available (Cai et al. 2022).
Example: TLR3 of Homo sapiens

8.A.43.1.36  Toll-like receptor 3, TLR3 of 911 aas and two TMSs, one at the N-terminus and one near the C-terminus at about residue 720. Its adaptor protein is the soluble TRIF (TIR-domain-containing adaptor-inducing interferon-beta) protein. The bioinformatics characteristics and expression of TLR3 and its adaptor protein TRIF in largemouth bass (Micropterus salmoides) upon Flavobacterium columnare infection has been described (Zhao et al. 2023).
Example: TLR3 and TRIF of Micropterus salmoides (largemouth bass)

8.A.43.1.43  The LRRC37B protein of 947 aas with 2 TMSs, N- and C-terminal. LRRC37B is a human modifier of voltage-gated sodium channels and axon excitability in cortical neurons (Libé-Philippot et al. 2023).
Example: LRRC37B of Homo sapiens

8.A.43.1.44  Leucine-rich repeat-containing protein 10 (Lrrc10) of 274 aas. L-type calcium channels (LTCCs), the major portal for Ca2+ entry into cardiomyocytes, are essential for excitation-contraction coupling and thus play a central role in regulating overall cardiac function. LTCC function is finely tuned by multiple signaling pathways and accessory proteins. Leucine-rich repeat-containing protein 10 (LRRC10) is a cardiomyocyte-specific protein identified as a modulator of LTCCs. LRRC10 exerts an effect on LTCC function, more than doubling L-type Ca2+ current (ICa,L) amplitude in a heterologous expression system by altering the gating of the channels without changing their surface membrane expression (Siri-Angkul and Kamp 2024). Genetic ablation of LRRC10 expression in mouse and zebrafish hearts leads to a significant reduction in ICa,L density and a slowly progressive dilated cardiomyopathy in mice. Rare sequence variants of LRRC10 have been identified in dilated cardiomyopathy and sudden unexplained nocturnal cardiac death syndrome, but these variants have not been clearly linked to disease. Nevertheless, the DCM-associated variant, I195T, converted LRRC10 from a ICa,L potentiator to a ICa,L suppressor, thus illustrating the wide dynamic range of LRRC10-mediated ICa,L regulation. The review by Siri-Angkul and Kamp 2024 focuses on the contemporary knowledge of LTCC modulation by LRRC10.
Example: LCCR10 of Mus musculus

8.A.43.2.1  TIR domain-containing adapter molecule 2, TICAM2 (TIRAP3, TIRP, TRAM) of 235 aas and 3 centrally located peaks of minor hydrophobicity that could be TMSs. It functions as sorting adapter in different signaling pathways to facilitate downstream signaling leading to type I interferon induction (Huai et al. 2015).
Example: TICAM2 of Homo sapiens
Protein: TICAM2 (Q86XR7) - TIR domain-containing adapter molecule 2 - Homo sapiens (Human) - Endoplasmic reticulum

8.A.43.2.2  TICAM2 of 243 aas and possibly two TMSs, N- and C-terminal.
Example: TICAM2 of Branchiostoma lanceolatum
Protein: CAH1247790.1 - TICAM2 - Branchiostoma lanceolatum

8.A.43.2.3  Uncharacterized protein of 497 aas and 0 TMSs.
Example: UP of Asterias rubens (European starfish)
Protein: XP_033640770.1 - uncharacterized protein LOC117301002 - Asterias rubens

8.A.43.2.4  TIR domain-containing adapter molecule 1 of 696 aas and possibly one TMS at about residue 450.
Example: Adapter of Nannospalax galili (Upper Galilee mountains blind mole rat)
Protein: XP_008835192.1 - TIR domain-containing adapter molecule 1 - Nannospalax galili